Koduru2022 - Lactobacillus plantarum JDM1 (BioModels MODEL2210190007): Aminoacyl-tRNA biosynthesis
Organism: Lactiplantibacillus plantarum JDM1
24 reactions and 28 genes.

- L-Alanine + ATP + tRNA(Ala) -> L-Alanyl-tRNA(Ala) + AMP + H+ + Diphosphate in the cytosol. Alanyl-tRNA synthetase (EC 6.1.1.7), encoded by COBRAProtein89.
- L-Arginine + ATP + tRNA(Arg) -> AMP + L-Arginyl-tRNA(Arg) + H+ + Diphosphate in the cytosol. Arginyl-tRNA synthetase (EC 6.1.1.19), encoded by COBRAProtein103.
- L-Asparagine + ATP + tRNA(Asn) -> AMP + L-Asparaginyl-tRNA(Asn) + H+ + Diphosphate in the cytosol. Asparaginyl-tRNA synthetase (EC 6.1.1.22), encoded by COBRAProtein111 or COBRAProtein110.
- L-Aspartate + ATP + tRNA(Asp) -> AMP + L-Aspartyl-tRNA(Asp) + H+ + Diphosphate in the cytosol. Aspartyl-tRNA synthetase (EC 6.1.1.12), encoded by COBRAProtein118.
- L-Aspartyl-tRNA(Asp) + ATP + L-Glutamine + H2O -> ADP + L-Asparaginyl-tRNA(Asn) + L-Glutamate + Phosphate in the cytosol. aspartyl-tRNAAsn amidotransferase (EC 6.3.5.4), encoded by COBRAProtein336 and COBRAProtein337 and COBRAProtein335 and COBRAProtein105.
- ATP + L-Glutamine + L-Glutamyl-tRNA(Glu) + H2O <-> ADP + L-Glutaminyl-tRNA(Gln) + L-Glutamate + H+ + Phosphate in the cytosol. glutamyl-tRNA(Gln):L-glutamine amido-ligase (ADP-forming) (EC 6.3.5.7), encoded by COBRAProtein336 and COBRAProtein337 and COBRAProtein335.
- ATP + L-Glutamate + tRNA (Glu) -> AMP + L-Glutamyl-tRNA(Glu) + H+ + Diphosphate in the cytosol. Glutamyl-tRNA synthetase (EC 6.1.1.17), encoded by COBRAProtein350.
- ATP + L-Glutamate + tRNA(Gln) -> AMP + Glutamine tRNA charged with glutamate + H+ + Diphosphate in the cytosol. Glutamyl tRNA(gln) synthetase (EC 6.1.1.17), encoded by COBRAProtein350.
- ATP + Glutamine tRNA charged with glutamate + Ammonium -> AMP + L-Glutaminyl-tRNA(Gln) + H+ + Diphosphate in the cytosol. Glutaminyl-tRNA synthetase (EC 6.1.1.18), encoded by COBRAProtein336 and COBRAProtein337 and COBRAProtein335.
- ATP + L-Cysteine + tRNA(Cys) -> AMP + L-Cysteinyl-tRNA(Cys) + H+ + Diphosphate in the cytosol. Cysteinyl-tRNA synthetase (EC 6.1.1.16), encoded by COBRAProtein189.
- ATP + Glycine + tRNA(Gly) -> AMP + Glycyl-tRNA(Gly) + H+ + Diphosphate in the cytosol. Glycyl-tRNA synthetase (EC 6.1.1.14), encoded by COBRAProtein359 and COBRAProtein360.
- ATP + L-Histidine + tRNA(His) -> AMP + H+ + L-Histidyl-tRNA(His) + Diphosphate in the cytosol. Histidyl-tRNA synthetase (EC 6.1.1.21), encoded by COBRAProtein390 or COBRAProtein389.
- ATP + L-Isoleucine + tRNA(Ile) -> AMP + H+ + L-Isoleucyl-tRNA(Ile) + Diphosphate in the cytosol. Isoleucyl-tRNA synthetase (EC 6.1.1.5), encoded by COBRAProtein414.
- ATP + L-Leucine + tRNA(Leu) -> AMP + H+ + L-Leucyl-tRNA(Leu) + Diphosphate in the cytosol. Leucyl-tRNA synthetase (EC 6.1.1.4), encoded by COBRAProtein432.
- ATP + L-Lysine + tRNA(Lys) -> AMP + H+ + L-Lysine-tRNA (Lys) + Diphosphate in the cytosol. Lysyl-tRNA synthetase (EC 6.1.1.6), encoded by COBRAProtein439.
- ATP + L-Methionine + tRNA(Met) -> AMP + H+ + L-Methionyl-tRNA (Met) + Diphosphate in the cytosol. Methionyl-tRNA synthetase (EC 6.1.1.10), encoded by COBRAProtein480.
- ATP + L-Phenylalanine + tRNA(Phe) -> AMP + H+ + L-Phenylalanyl-tRNA(Phe) + Diphosphate in the cytosol. Phenylalanyl-tRNA synthetase (EC 6.1.1.20), encoded by COBRAProtein586 and COBRAProtein587.
- ATP + L-Proline + tRNA(Pro) -> AMP + H+ + Diphosphate + L-Prolyl-tRNA(Pro) in the cytosol. Prolyl-tRNA synthetase (EC 6.1.1.15), encoded by COBRAProtein619.
- ATP + L-Serine + tRNA(Ser) -> AMP + H+ + Diphosphate + L-Seryl-tRNA(Ser) in the cytosol. Seryl-tRNA synthetase (EC 6.1.1.11), encoded by COBRAProtein680 or COBRAProtein679.
- ATP + L-Threonine + tRNA(Thr) -> AMP + H+ + Diphosphate + L-Threonyl-tRNA(Thr) in the cytosol. Threonyl-tRNA synthetase (EC 6.1.1.3), encoded by COBRAProtein704.
- ATP + tRNA(Trp) + L-Tryptophan -> AMP + H+ + Diphosphate + L-Tryptophanyl-tRNA(Trp) in the cytosol. Tryptophanyl-tRNA synthetase (EC 6.1.1.2), encoded by COBRAProtein716.
- ATP + tRNA(Tyr) + L-Tyrosine -> AMP + H+ + Diphosphate + L-Tyrosyl-tRNA(Tyr) in the cytosol. Tyrosyl-tRNA synthetase (EC 6.1.1.1), encoded by COBRAProtein717.
- ATP + tRNA(Val) + L-Valine -> AMP + H+ + Diphosphate + L-Valyl-tRNA(Val) in the cytosol. Valyl-tRNA synthetase (EC 6.1.1.9), encoded by COBRAProtein741.
- ATP + L-Serine + TRNA(SeCys) -> AMP + Diphosphate + L-Seryl-tRNA(Sec) in the cytosol. Seryl-tRNA synthetase (selenocystein) (EC 6.1.1.11), encoded by COBRAProtein680.

Genes: COBRAProtein89, COBRAProtein103, COBRAProtein111, COBRAProtein110, COBRAProtein118, COBRAProtein189, COBRAProtein336, COBRAProtein337, COBRAProtein335, COBRAProtein350, COBRAProtein359, COBRAProtein360, COBRAProtein390, COBRAProtein389, COBRAProtein414, COBRAProtein432, COBRAProtein439, COBRAProtein480, COBRAProtein586, COBRAProtein587, COBRAProtein619, COBRAProtein680, COBRAProtein679, COBRAProtein704, COBRAProtein716, COBRAProtein717, COBRAProtein741, COBRAProtein105